MetaCyc pathway: D-carnitine degradation I

4 reactions in ModelSEED biochemistry, ordered through shared intermediates.

1. rxn01407 | (S)-Carnitine:NAD+ oxidoreductase | NAD + D-Carnitine <=> NADH + H+ + 3-Dehydrocarnitine | EC 1.1.1.254; dG'0 4.3 +/- 1.0 kcal/mol (openTECR)
2. rxn24120 | RXN-5881.c | H+ + 3-Dehydrocarnitine => CO2 + trimethylaminoacetone
3. rxn24121 | RXN-5882.c | 3 H2O + trimethylaminoacetone => CO2 + 9 H+ + BET
4. rxn45329 | unnamed reaction | H2O + 2 NAD + O2 + trimethylaminoacetone => 2 NADH + CO2 + 3 H+ + BET

Classes: Carnitine Degradation; Amine and Polyamine Degradation; Degradation/Utilization/Assimilation